MNXR171094: reaction in the MetaNetX namespace

Reaction: a 4-hydroxynonenal + NADPH = a 4-hydroxynonen-1-ol + NADP(+)
Not balanced or not checked.

The same reaction in each source database:
- Rhea 58336: a 4-hydroxynonen-1-ol + NADP(+) = a 4-hydroxynonenal + NADPH + H(+)
